Reaction: 2-hydroxy-2-methylpropanenitrile (MNXM2066) = acetone (MNXM398) + hydrogen cyanide (MNXM727657)
Mass and charge balanced.
Compounds:
- 2-hydroxy-2-methylpropanenitrile (MNXM2066; chebi:15348), C4H7NO, charge 0, SMILES CC(C)(O)C#N
- acetone (MNXM398; chebi:15347), C3H6O, charge 0, SMILES CC(C)=O
- hydrogen cyanide (MNXM727657; chebi:18407), CHN, charge 0, SMILES [H]C#N

The same reaction in each source database:
- KEGG: Acetone cyanohydrin <=> Hydrogen cyanide + Acetone
- MetaCyc: 2-hydroxy-2-methylpropanenitrile => hydrogen cyanide + acetone
- Rhea: 2-hydroxy-2-methylpropanenitrile = acetone + hydrogen cyanide
- ModelSEED: Acetone cyanhydrin = HCN + Acetone

Names: acetone-cyanohydrin acetone-lyase (cyanide-forming); hydroxynitrilase; 2-hydroxyisobutyronitrile acetone-lyase; 2-hydroxyisobutyronitrile acetone-lyase (cyanide-forming); acetone-cyanhydrin lyase [mis-spelt]; acetone-cyanohydrin acetone-lyase; alpha-hydroxynitrile lyase; hydroxynitrile lyase; oxynitrilase; Acetone-cyanohydrin acetone-lyase (cyanide-forming); Acetone-cyanohydrin acetone-lyase; R01553; acetone-cyanohydrin lyase; ACETONE-CYANHYDRIN-LYASE-RXN.c; ACETONE-CYANHYDRIN-LYASE-RXN.w; aliphatic (R)-hydroxynitrile lyase; (S)-hydroxynitrile lyase
EC numbers: 4.1.2.46 (aliphatic (R)-hydroxynitrile lyase); 4.1.2.47 ((S)-hydroxynitrile lyase)
Source identifiers: KEGG R01553, MetaCyc ACETONE-CYANHYDRIN-LYASE-RXN, Rhea 11932, ModelSEED rxn01131, ModelSEED rxn19028, ModelSEED rxn27665
MetaNetX MNXR107051
